5-Phosphoribosylamine (cpd01982) in ModelSEED biochemistry

formula C5H11NO7P, charge -1, mass 229.0; SMILES [NH3+][C@@H]1O[C@H](COP(=O)([O-])[O-])[C@@H](O)[C@H]1O; InChIKey SKCBPEVYGOQGJN-TXICZTDVSA-M

Synonyms: 5-O-phosphonato-beta-D-ribofuranosylaminium; 5-P-beta-D-ribosyl-amine; 5-P-beta-D-ribosylamine; 5-Phospho-D-ribosylamine; 5-Phospho-beta-D-ribosylamine; 5-Phosphoribosyl-1-amine; 5-phospho-beta-D-ribosyl-amine; 5-phospho-beta-D-ribosylamine

KEGG C03090; MetaCyc 5-P-BETA-D-RIBOSYL-AMINE; ChEBI 58681; BiGG pram

Formed in:
- ATP + NH3 + ribose-5-phosphate <=> ADP + Phosphate + H+ + 5-Phosphoribosylamine (rxn00774, EC 6.3.4.7)
- H2O + L-Glutamine + PRPP => PPi + L-Glutamate + 5-Phosphoribosylamine (rxn00790, EC 2.4.2.14)
- ATP + NH3 + alpha-D-Ribose 5-phosphate <=> ADP + Phosphate + H+ + 5-Phosphoribosylamine (rxn15112, EC 6.3.4.7)
- H2O + L-Glutamine + PRPP => PPi + L-Glutamate + 5-Phosphoribosylamine (rxn30751)
- H2O + PRPP + Glutamine => PPi + L-Glutamate + 5-Phosphoribosylamine (rxn34051, EC 2.4.2.14)
- 2'-hydroxypyridoxine => 5-Phosphoribosylamine (rxn43197)
Consumed in:
- ATP + Glycine + 5-Phosphoribosylamine <=> ADP + Phosphate + H+ + GAR (rxn02895, EC 6.3.4.13)
- ATP + Glycine + 5-Phosphoribosylamine <=> ADP + Phosphate + 5-Phospho-D-Ribosyl-Glycinemide (rxn34052, EC 6.3.4.13)